Paper: PMC3479154
Pathway figure: General synthesis pathway for the preparation of heterobifunctional PIVE coupling reagents
